MNXR163282: Hydrolysis of 1-Linoleoyl-Cholesterol, Cholesterol-Ester (18:2, Delta 9, 12)

Reaction: (9Z,12Z)-octadecadienoate + H(+) + cholesterol = 1-Linoleoyl-Cholesterol, Cholesterol-Ester (18:2, Delta 9, 12) + H2O
Mass and charge balanced.
Compounds:
- (9Z,12Z)-octadecadienoate (MNXM1108069; chebi:30245), C18H31O2, charge -1, SMILES CCCCC/C=C\C/C=C\CCCCCCCC(=O)[O-]
- H(+) (MNXM1; mnx:PROTON), H, charge 1, SMILES [H+]
- cholesterol (MNXM726122; chebi:16113), C27H46O, charge 0, SMILES CC(C)CCC[C@@H](C)[C@H]1CC[C@H]2[C@@H]3CC=C4C[C@@H](O)CC[C@]4(C)[C@H]3CC[C@]12C
- 1-Linoleoyl-Cholesterol, Cholesterol-Ester (18:2, Delta 9, 12) (MNXM744983; biggM:xolest182_hs), C45H76O2, charge 0, SMILES CCCCC/C=C\CC=CCCCCCCCC(=O)O[C@H]1CC[C@@]2(C)C(=CC[C@H]3[C@@H]4CC[C@H]([C@H](C)CCCC(C)C)[C@@]4(C)CC[C@@H]32)C1
- H2O (WATER; mnx:WATER), H2O, charge 0, SMILES [H]O[H]

The same reaction in each source database:
- BiGG XOLEST182CEH (Hydrolysis of 1-Linoleoyl-Cholesterol, Cholesterol-Ester (18:2, Delta 9, 12)): Chsterol c + H+ + Linoleic acid (all cis C18:2) n-6 = H2O H2O + 1-Linoleoyl-Cholesterol, Cholesterol-Ester (18:2, Delta 9, 12)
